A compound

Properties
Formula: C6H13NO2
Exact mass: 131.0946
Mol weight: 131.17

Reactions
L-Leucine <=> this compound (R01091, EC 5.4.3.7)

Name of this compound: (3R)-beta-Leucine
KEGG compound C02486
Also called: (3R)-3-Amino-4-methylpentanoic acid; (3R)-3-Amino-4-methylvaleric acid

Cross-references
PubChem: 5499
PDB-CCD: 1VR[PDBj]
NIKKAJI: J353.113I
